Complex: HBO1-5.3 histone acetyltransferase complex
Organism: Homo sapiens
Complex Portal accession: CPX-723
Also called: ING5:JADE3:HBO1:MEAF6 complex; ING5:JADE3:HBOa:MEAF6 complex; ING5:JADE3:MYST2:MEAF6 complex; ING5:JADE3:KAT7:CENP-28 complex; ING5:JADE3:KAT7:EAF6 complex; ING5:KIAA0215:KAT7:MEAF6 complex; ING5:PHF16:KAT7:MEAF6 complex

Regulates chromatin modification and structure via histone acetylation. The HBO1 complex is a histone H4-specific acetyltransferase which targets H4K5/8/12 on chromatin and appears to be responsible for the bulk of histone H4 acetylation in vivo. It may also have a reduced activity toward histone H3. The p53 pathway appears to be a main target of the complex, at least in part through direct transcription regulation at the initiation site of p21/CDKN1A. HBO1 complexes containing the ING5 subunit play an essential role in DNA replication.

Properties: The JADE3 subunit acts as a scaffold protein for this complex and has two PHD-type zinc fingers which direct the acetylation of the H4 tail. There is no direct interaction between KAT7 and ING5. Both subunits are bound to JADE3 that acts as a bridge to connect them. MEAF6 binds JADE3, but requires the presence of ING5. The ING5 subunit has a PHD-type zinc finger that mediates binding to histone H3 methylated at lysine 4 (H3K4me3), which appears to stimulate the activity of this complex.

Gene Ontology: histone acetyltransferase activity (H4-K12 specific) (GO:0043997); histone acetyltransferase activity (H4-K8 specific) (GO:0043996); histone acetyltransferase activity (H4-K5 specific) (GO:0043995); regulation of DNA biosynthetic process (GO:2000278); regulation of DNA replication (GO:0006275); H3 histone acetyltransferase activity (GO:0010484); nucleoplasm (GO:0005654); histone acetyltransferase complex (GO:0000123); regulation of cell cycle (GO:0051726); regulation of cell growth (GO:0001558); DNA binding (GO:0003677); core promoter sequence-specific DNA binding (GO:0001046); regulation of transcription, DNA-templated (GO:0006355)

Components:
1. zinc(2+) (CHEBI:29105)
2. KAT7 (Histone acetyltransferase KAT7, UniProt O95251)
3. ING5 (Inhibitor of growth protein 5, UniProt Q8WYH8)
4. JADE3 (Protein Jade-3, UniProt Q92613)
5. MEAF6 (Chromatin modification-related protein MEAF6, UniProt Q9HAF1)

EC: 2.3.1.48
Rhea reactions: RHEA:21992
Reactome: R-HSA-3321873
hu.MAP: huMAP3_03602.1, huMAP3_08842.1
Evidence: biological system reconstruction evidence based on inference from background scientific knowledge used in manual assertion (ECO:0005547)
References: PMID 16387653, PMID 22144582